# NAPB
Organism: Homo sapiens
Identifier: Q9H115
Protein name: Beta-soluble NSF attachment protein

Regulation collected from pathway and interaction resources:
- FOXP3 (Forkhead box protein P3) regulates transcription of NAPB [HTRIdb; PMID 20554955]
- Binding partners, no direction known: STX1A [HuRI, IntAct; PMID 24722188, 32296183]; STX3 [HuRI, IntAct; PMID 25416956, 29892012, 31515488, 32296183]; STX4 [HuRI, IntAct; PMID 25416956, 32296183]; STX5 [HuRI, IntAct; PMID 25416956, 32296183]; STX6 [HINT, IntAct; PMID 33961781, 21516116, 25416956]

Intercellular roles and location: intracellular